Relations of Homo sapiens WNT3 in Comparative Toxicogenomics Database, through Pathway Commons
Gene-to-gene relations here were derived automatically, often by joining two papers through a shared chemical. They need not mean that one gene acts on the other.

WNT3 has its expression controlled by EGF [PMID 24758408]; INS [PMID 28628672]; NOG [PMID 27188386]; TGFB1 [PMID 30165855].
WNT3 is affected by 17beta-estradiol [PMID 24758408, 30165855]; 2,3,7,8-tetrachlorodibenzodioxine [PMID 36370075]; 3-isobutyl-1-methyl-7H-xanthine [PMID 28628672]; Aflatoxin B2 alpha [PMID 30157460]; aflatoxin B1 [PMID 28458013]; all-trans-retinoic acid [PMID 15576409, 21934132, 31600526]; atrazine [PMID 18585445]; benzo[a]pyrene [PMID 27901495, 30157460]; bisphenol F [PMID 28628672]; cisplatin [PMID 23956100, 27392435]; copper(II) sulfate [PMID 19549813]; dexamethasone [PMID 28628672]; dorsomorphin [PMID 27188386]; doxorubicin [PMID 23956100]; indometacin [PMID 28628672]; luteolin [PMID 32268164]; nickel atom [PMID 24768652]; niclosamide [PMID 22576131]; paclitaxel [PMID 23956100]; panobinostat [PMID 26272509, 27188386]; paracetamol [PMID 21420995]; phenylmercury acetate [PMID 26272509, 27188386]; sodium arsenite [PMID 19615344]; thimerosal [PMID 27188386]; trichostatin A [PMID 24935251].
WNT3 is affected by valproic acid [PMID 25979313]; vorinostat [PMID 27188386].